HYAL2: innate immunity interactions
Curated in InnateDB. Organism: Homo sapiens.

Complex of 4 interactors (physical association). anti bait coimmunoprecipitation, epithelial cell, breast adenocarcinoma cell line, PMID 15090545